A compound

Properties:
Formula: C15H23NO
Exact mass: 233.1780
Mol weight: 233.35

Pathways:
Biosynthesis of alkaloids derived from terpenoid and polyketide (map01066)

Classification:
Phytochemical compounds > Alkaloids > Alkaloids derived from lysine > Quinolizidine alkaloids

Name of this compound: Deoxynupharidine
KEGG compound C09945

Cross-references:
CAS: 1143-54-0
PubChem: 12131
ChEBI: 4427
KNApSAcK: C00001971
J-GLOBAL: J14.022H
